CI subunits
Homo sapiens, MitoCarta3.0 (Rath et al. 2021, PMID:33174596)

Parent terms: is a Complex I

Members (44):
- MT-ND1 (mitochondrially encoded NADH dehydrogenase 1): (inner membrane)
- MT-ND2 (mitochondrially encoded NADH dehydrogenase 2): (inner membrane)
- MT-ND3 (mitochondrially encoded NADH dehydrogenase 3): (inner membrane)
- MT-ND4 (mitochondrially encoded NADH dehydrogenase 4): (inner membrane)
- MT-ND4L (mitochondrially encoded NADH 4L dehydrogenase): (inner membrane)
- MT-ND5 (mitochondrially encoded NADH dehydrogenase 5): (inner membrane)
- MT-ND6 (mitochondrially encoded NADH dehydrogenase 6): (inner membrane)
- NDUFA1 (NADH:ubiquinone oxidoreductase subunit A1): (inner membrane)
- NDUFA10 (NADH:ubiquinone oxidoreductase subunit A10): (inner membrane)
- NDUFA11 (NADH:ubiquinone oxidoreductase subunit A11): (inner membrane)
- NDUFA12 (NADH:ubiquinone oxidoreductase subunit A12): (inner membrane)
- NDUFA13 (NADH:ubiquinone oxidoreductase subunit A13): (inner membrane)
- NDUFA2 (NADH:ubiquinone oxidoreductase subunit A2): (inner membrane)
- NDUFA3 (NADH:ubiquinone oxidoreductase subunit A3): (inner membrane)
- NDUFA5 (NADH:ubiquinone oxidoreductase subunit A5): (inner membrane)
- NDUFA6 (NADH:ubiquinone oxidoreductase subunit A6): (inner membrane)
- NDUFA7 (NADH:ubiquinone oxidoreductase subunit A7): (inner membrane)
- NDUFA8 (NADH:ubiquinone oxidoreductase subunit A8): (inner membrane)
- NDUFA9 (NADH:ubiquinone oxidoreductase subunit A9): (inner membrane)
- NDUFAB1 (NADH:ubiquinone oxidoreductase subunit AB1): (inner membrane)
- NDUFB1 (NADH:ubiquinone oxidoreductase subunit B1): (inner membrane)
- NDUFB10 (NADH:ubiquinone oxidoreductase subunit B10): (inner membrane)
- NDUFB11 (NADH:ubiquinone oxidoreductase subunit B11): (inner membrane)
- NDUFB2 (NADH:ubiquinone oxidoreductase subunit B2): (inner membrane)
- NDUFB3 (NADH:ubiquinone oxidoreductase subunit B3): (inner membrane)
- NDUFB4 (NADH:ubiquinone oxidoreductase subunit B4): (inner membrane)
- NDUFB5 (NADH:ubiquinone oxidoreductase subunit B5): (inner membrane)
- NDUFB6 (NADH:ubiquinone oxidoreductase subunit B6): (inner membrane)
- NDUFB7 (NADH:ubiquinone oxidoreductase subunit B7): (inner membrane)
- NDUFB8 (NADH:ubiquinone oxidoreductase subunit B8): (inner membrane)
- NDUFB9 (NADH:ubiquinone oxidoreductase subunit B9): (inner membrane)
- NDUFC1 (NADH:ubiquinone oxidoreductase subunit C1): (inner membrane)
- NDUFC2 (NADH:ubiquinone oxidoreductase subunit C2): (inner membrane)
- NDUFS1 (NADH:ubiquinone oxidoreductase core subunit S1): (inner membrane)
- NDUFS2 (NADH:ubiquinone oxidoreductase core subunit S2): (inner membrane)
- NDUFS3 (NADH:ubiquinone oxidoreductase core subunit S3): (inner membrane)
- NDUFS4 (NADH:ubiquinone oxidoreductase subunit S4): (inner membrane)
- NDUFS5 (NADH:ubiquinone oxidoreductase subunit S5): (inner membrane)
- NDUFS6 (NADH:ubiquinone oxidoreductase subunit S6): (inner membrane)
- NDUFS7 (NADH:ubiquinone oxidoreductase core subunit S7): (inner membrane)
- NDUFS8 (NADH:ubiquinone oxidoreductase core subunit S8): (inner membrane)
- NDUFV1 (NADH:ubiquinone oxidoreductase core subunit V1): (inner membrane)
- NDUFV2 (NADH:ubiquinone oxidoreductase core subunit V2): (inner membrane)
- NDUFV3 (NADH:ubiquinone oxidoreductase subunit V3): (inner membrane)
